Reaction: 2-demethylmenaquinone-9 (MNXM17204) + a reduced two electron carrier (MNXM36) = 2-demethylmenaquinol-9 (MNXM8529) + Acceptor (MNXM8975)
Not balanced or not checked.
Compounds:
- 2-demethylmenaquinone-9 (MNXM17204; metacycM:CPD-9733), C55H78O2, charge 0, SMILES CC(C)=CCC/C(C)=C/CC/C(C)=C/CC/C(C)=C/CC/C(C)=C/CC/C(C)=C/CC/C(C)=C/CC/C(C)=C/CC/C(C)=C/CC1=CC(=O)C2=C(C=CC=C2)C1=O
- a reduced two electron carrier (MNXM36; metacycM:Donor-H2), H4*, charge 0, SMILES [H][*]([H])([H])[H]
- 2-demethylmenaquinol-9 (MNXM8529; chebi:84542), C55H80O2, charge 0, SMILES CC(C)=CCC/C(C)=C/CC/C(C)=C/CC/C(C)=C/CC/C(C)=C/CC/C(C)=C/CC/C(C)=C/CC/C(C)=C/CC/C(C)=C/CC1=CC(O)=C2C=CC=CC2=C1O
- Acceptor (MNXM8975; keggC:C00028)

The same reaction in each source database:
- MetaCyc: demethylmenaquinol-9 + an oxidized electron carrier = 2-demethylmenaquinone-9 + a reduced two electron carrier
- ModelSEED: Acceptor + DMKH2-9 = DMK-9 + Donor-H2

Names: RXN-11166.c

Source identifiers: MetaCyc RXN-11166, ModelSEED rxn21452
MetaNetX MNXR116753
